Smpx (MGI:MGI:1913356)
GO-CAM causal activity model. Organism: Mus musculus.

Other statements:
- Smpx (located in M band (part of soleus; part of cell of skeletal muscle)) [direct assay: PMID 11381084]
- Smpx (located in contractile muscle fiber (part of soleus; part of cell of skeletal muscle)) [direct assay: PMID 11381084]
- Smpx (located in costamere (part of soleus; part of cell of skeletal muscle)) [direct assay: PMID 11381084]
- Smpx (located in cytoplasm (part of myoblast)) [direct assay: PMID 11381084]
- Smpx (located in cytoplasm) [direct assay: PMID 11401441]
- Smpx (located in muscle tendon junction (part of soleus; part of cell of skeletal muscle)) [direct assay: PMID 11381084]
- Smpx (located in nucleus) [direct assay: PMID 11401441]